L-cysteine biosynthesis III (from L-homocysteine)

Organism: Saccharomyces cerevisiae S288C
Source: YeastPathways SGD 22.5

Reactions in order:
1. L-homocysteine + L-serine <=> H2O + L-cystathionine (EC 4.2.1.22; CYSTATHIONINE-BETA-SYNTHASE-RXN)
   enzyme: cystathionine β-synthase, encoded by CYS4 (YGR155W); cofactors: pyridoxal 5'-phosphate; Km L-serine 1900 µM, L-homocysteine 1000 µM; evidence: experimental, PMID 9346971, 11051561. Note: The specific activity of the yeast enzyme was found to be 597 and 838 U/mg at 30 and 37°C, respectively [PMID 11051561].
2. L-cystathionine + H2O => ammonium + 2-oxobutanoate + L-cysteine (EC 4.4.1.1; CYSTAGLY-RXN)

Genes (2): CYS4, CYS3

Identifier: HOMOCYSDEGR-PWY-1
Synonyms: L-homocysteine degradation
Pathway class: L-cysteine Biosynthesis; L-homocysteine Degradation
Part of: homocysteine and cysteine interconversion
Linked pathways: L-homocysteine -> L-homocysteine biosynthesis; L-cysteine -> glutathione biosynthesis
References: PMID 10509018, 15042590

Summary:
The amino acid cysteine has important roles in protein structure and function, including the catalytic activity of some enzymes. It is also a component of glutathione and thioredoxin, which maintain a reducing environment inside the cell. In eukaryotes, cysteine derives its carbon and nitrogen from serine and its sulfur from methionine.
